Occurrence, cardiac arrhythmia leads to Increased Mortality
Key event relationship 1141, AOP-Wiki
Upstream event: Occurrence, cardiac arrhythmia
Downstream event: Increased Mortality

Part of:
- Organic anion transporter (OAT1) inhibition leading to renal failure and mortality (AOP 138)
- Cyclooxygenase 1 (COX1) inhibition leading to renal failure and mortality (AOP 177)
- unknown MIE leading to renal failure and mortality (AOP 186)